Data on one enzyme class from the literature (BRENDA) (part 1 of 2)
Reaction: O-acetyl-L-homoserine + methanethiol = L-methionine + acetate

Morinaga, Y.; Tani, Y.; Yamada, H. Biosynthesis of homocysteine in a facultative methylotroph, Pseudomonas FM518 (1983), Agric. Biol. Chem., 47, 2855-2860.
Organisms: Pseudomonas sp., Pseudomonas sp. FM518
Natural substrates and products: O-acetyl-L-homoserine + H2S -> L-homocysteine + acetic acid (direct sulfhydrylation pathway, biosynthesis of homocysteine) [Pseudomonas sp., Pseudomonas sp. FM518]
Substrates and products: L-homoserine and O-succinyl-L-homoserine are no substrates [Pseudomonas sp., Pseudomonas sp. FM518]; O-acetyl-L-homoserine + H2S -> L-homocysteine + acetic acid [Pseudomonas sp., Pseudomonas sp. FM518]; O-acetyl-L-serine -> L-cysteine + acetate [Pseudomonas sp., Pseudomonas sp. FM518]
Inhibitors (-): L-methionine (competitive inhibition) [Pseudomonas sp.]; S-adenosyl-L-methionine [Pseudomonas sp.]
Ki: 1.6 mM for L-methionine (O-acetylserine sulfhydrylase activity) [Pseudomonas sp.]; 15 mM for L-methionine (O-acetylhomoserine sulfhydrylase activity) [Pseudomonas sp.]
KM: 3.6 mM for O-acetyl-L-serine [Pseudomonas sp.]

Yamagata, S.; Takeshima, K.; Naiki, N. Evidence for the identity of O-acetylserine sulfhydrylase with O-acetylhomoserine sulfhydrylase in yeast (1974), J. Biochem., 75, 1221-1229.
Organisms: Saccharomyces cerevisiae
Natural substrates and products: O-acetyl-L-homoserine + H2S -> L-homocysteine + acetic acid; O-acetyl-L-homoserine + methanethiol -> L-methionine + acetate
Substrates and products: O-acetyl-L-threonine, O-acetyl-L-tyrosine, O-acetyl-L-hydroxyproline and O-succinyl-DL-homoserine are no substrates; O-acetyl-L-homoserine + ethyl mercaptan -> L-ethionine + acetic acid; O-acetyl-L-homoserine + methanethiol -> L-methionine + acetic acid (relative activity 100%); O-acetyl-L-homoserine + methyl mercaptan -> L-methionine + acetic acid; O-acetyl-L-serine + H2S -> S-methylcysteine + ?; O-acetyl-L-serine + methanethiol -> ? (reaction only in phosphate buffer, relative activity compared to O-acetyl-L-homoserine 14.8%); O-acetyl-L-serine + methyl mercaptan -> S-methylcysteine + ?
KM: 5.12 mM for O-acetyl-L-serine; 6.67 mM for O-acetyl-L-homoserine
Specific activity: 1.02 µmol/min/mg (substrate O-acetyl-L-serine); 6.88 µmol/min/mg (substrate O-acetyl-L-homoserine)
pH optimum: 8.4
Thermal stability: 40-65 °C (activity decreases at about 40°C and is completely lost at 65°C)

Yamagata, S.; Takeshima, K. O-Acetylserine and O-acetylhomoserine sulfhydrylase of yeast. Further purification and characterization as a pyridoxal enzyme (1976), J. Biochem., 80, 777-785.
Organisms: Saccharomyces cerevisiae
Natural substrates and products: O-acetyl-L-homoserine + H2S -> L-homocysteine + acetic acid
Substrates and products: O-acetyl-L-homoserine + methyl mercaptan -> L-methionine + acetic acid; O-acetyl-L-serine + H2S -> L-cysteine + acetic acid; O-acetyl-L-serine + methanethiol -> ? (reaction only in phosphate buffer, relative activity compared to O-acetyl-L-homoserine 14.8%)
Cofactors: pyridoxal 5'-phosphate
Inhibitors (-): pyridoxal (inhibits the activity competitively with respect to pyridoxal 5'-phosphate)
Specific activity: 25.2 µmol/min/mg
Storage: -20°C, can be stored without any loss of activity
Organic solvents: urea (denatured by 2.0 M urea)

Yamagata, S. O-Acetylserine and O-acetylhomoserine sulfhydrylase of yeast. Subunit structure (1976), J. Biochem., 80, 787-797.
Organisms: Saccharomyces cerevisiae
Cofactors: pyridoxal 5'-phosphate
Activators (+): dithiothreitol (2 mM, catalytic activity 124%); ferricyanide (1 mM, catalytic activity 102-119%)
Specific activity: 30 µmol/min/mg
Subunits: tetramer (4 * 51000, SDS-PAGE); tetramer (4 * 57000, gel filtration in presence of urea and beta-mercaptoethanol)
Molecular weight: 51000 Da (4 * 51000, SDS-PAGE); 57000 Da (4 * 57000, gel filtration in presence of urea and beta-mercaptoethanol); 200000 Da (gel filtration, sucrose density gradient centrifugation)

Yamagata, S. Occurrence of low molecular weight O-acetylserine sulfhydrylase in the yeast Saccharomyces cerevisiae (1980), J. Biochem., 88, 1419-1423.
Organisms: Saccharomyces cerevisiae
Specific activity: 7.45 µmol/min/mg (mutant strain No. 17, O-acetylhomoserine sulfhydrylase activity); 28.3 µmol/min/mg (mutant strain No. 17, O-acetylserine sulfhydrylase activity)
Molecular weight: 96000 Da (sucrose density gradient centrifugation , wild-type, O-acetylserine sulfhydrylase activity); 99000 Da (gel filtration, sucrose density gradient centrifugation , mutant strain No. 17, O-acetylserine sulfhydrylase activity); 182000 Da (gel filtration, mutant strain No. 17, sucrose density gradient centrifugation, O-acetylhomoserine sulfhydrylase activity); 194000 Da (sucrose density gradient centrifugation, wild-type, OAS-OAH sulfhydrylase with O-acetylserine as substrate); 196000 Da (sucrose density gradient centrifugation, wild-type, OAS-OAH sulfhydrylase with O-acetylhomoserine as substrate)
Purification: mutant strain No. 17

Smith, I.K.; Thompson, J.F. Utilization of S-methylcysteine and methylmercaptan by methionineless mutants of Neurospora and the pathway of their conversion to methionine. II. Enzyme studies (1969), Biochim. Biophys. Acta, 184, 130-138.
Organisms: Neurospora sp.
Natural substrates and products: O-acetyl-L-homoserine + methanethiol -> L-methionine + acetate
Substrates and products: O-acetyl-L-homoserine + methanethiol -> L-methionine + acetic acid; O-acetyl-L-homoserine + methyl mercaptan -> L-methionine + acetic acid
Source tissue: mycelium

Kerr, D.S. O-Acetylhomoserine sulfhydrylase (Neurospora) (1971), Methods Enzymol., 17, 446-450.
Organisms: Neurospora crassa
Natural substrates and products: O-acetyl-L-homoserine + H2S -> L-homocysteine + acetic acid
Substrates and products: L-homoserine, O-succinyl-DL-homoserine, O-phosphoryl-L-homoserine, L-serine, O-acetyl-L-serine, O-phosphoryl-L-serine react at less than 1% the rate with O-acetyl-L-homoserine; O-acetyl-L-homoserine + methyl mercaptan -> L-methionine + acetic acid
Cofactors: pyridoxal 5'-phosphate (only required after enzyme is resolved by dialysis against cysteine)
Inhibitors (-): no end product inhibition by methionine or S-adenosylmethionine observed
KM: 0.7 mM for H2S; 0.8 mM for methyl-mercaptan; 7 mM for O-acetyl-L-homoserine
Specific activity: 4 µmol/min/mg
Stability: enzyme appears to be quite stable
Storage: -15°C, 80% of the activity remains after storage for 6 months

Kerr, D.S. O-Acetylhomoserine sulfhydrylase from Neurospora. Purification and consideration of its function in homocysteine and methionine synthesis (1971), J. Biol. Chem., 246, 95-102.
Organisms: Neurospora crassa
Natural substrates and products: O-acetyl-L-homoserine + H2S -> L-homocysteine + acetic acid; O-acetyl-L-homoserine + methanethiol -> L-methionine + acetate (pathway for formation of methionine, incorporation of sulfur, possible temporary function for this enzyme may be formation of methionine from methylmercaptan at times of exhaustion of an exogenous source of sulfur)
Substrates and products: no cystathione formed from cysteine, no alpha-ketobutyrate formed from O-acetylhomoserine, negligible activity with homoserine and serine, O-succinylhomoserine, O-phosphorylhomoserine, O-acetylserine and O-phosphorylserine are no substrates; O-acetyl-L-homoserine + methanethiol -> L-methionine + acetic acid; O-acetyl-L-homoserine + methyl mercaptan -> L-methionine + acetic acid
Cofactors: pyridoxal 5'-phosphate
Inhibitors (-): L-methionine; S-adenosyl-L-homocysteine; S-adenosyl-L-methionine
Ki: 0.01 mM for S-adenosylmethionine
KM: 0.7 mM for H2S; 0.8 mM for methyl-mercaptan; 7 mM for O-acetyl-L-homoserine
Specific activity: 4 µmol/min/mg; 4.2 µmol/min/mg (O-acetylhomoserine sulfhydrylation); 7.7 µmol/min/mg (O-acetylhomoserine methylsulfhydrylation)
pH optimum: 8
pH range: 6.6-8.5 (50% activity at pH 6.6, 90% activity at pH 7.5 and 8.5)
Stability: enzyme remains stable after purification, no dilution inactivation is observed
Storage: -15°C, 80% of the activity remains after storage for 6 months

Yamagata, S. Homocysteine in yeast. Partial purification and properties of O-acetylhomoserine sulfhydrylase (1971), J. Biochem., 70, 1035-1045.
Organisms: Saccharomyces cerevisiae
Natural substrates and products: O-acetyl-L-homoserine + H2S -> L-homocysteine + acetic acid
Substrates and products: O-acetyl-L-threonine, O-acetyl-L-tyrosine, O-acetyl-L-hydroxyproline and O-succinyl-DL-homoserine are no substrates; cystathionine is not synthesized from O-acetylhomoserine and cysteine, O-acetyl-L-serine is no substrate; O-acetyl-L-homoserine + ethyl mercaptan -> L-ethionine + acetic acid; O-acetyl-L-homoserine + methyl mercaptan -> L-methionine + acetic acid
Cofactors: pyridoxal 5'-phosphate (absolutely required for activity, Km 0.00294 mM)
Inhibitors (-): L-homoserine (competitive inhibition); L-methionine (competitive inhibition); L-serine, glycine and L-alanine are not inhibitors, dithiothreitol and p-chloromercuribenzoate shows no inhibitory effect; O-acetyl-L-serine (competitive inhibition); O-succinyl-DL-homoserine (competitive inhibition)
Ki: 0.9 mM for L-methionine; 16 mM for L-homoserine; 19 mM for O-succinyl-DL-homoserine; 21.8 mM for O-acetyl-L-serine
KM: 4.55 mM for O-acetyl-L-homoserine
Specific activity: 19.2 µmol/min/mg
Molecular weight: 480000 Da (gel filtration, larger than, no correct value could be estimated)
pH optimum: 7.8
pH range: 5.5-8.5
pH stability: 7.8-8 (most stable at)
Purification: partial

Yamagata, S.; Takeshima, K.; Naiki, N. O-acetylserine and O-acetylhomoserine sulfhydrylase of yeast; studies with methionine auxotrophs (1975), J. Biochem., 77, 1029-1036.
Organisms: Saccharomyces cerevisiae
Inhibitors (-): L-methionine (competitive inhibition)
Ki: 3.6 mM for L-methionine (O-acetyl-L-serine sulfhydrylase activity, wild-type and mutant enzymes); 3.7 mM for L-methionine (mutant enzyme); 3.8 mM for L-methionine (wild-type)
KM: 3.45 mM for O-acetyl-L-serine; 6.06 mM for O-acetyl-L-homoserine
Purification: partial

Murooka,Y.; Kakihara, K.; Miwa, T.; Seto, K.; Harada, T. O-Alkylhomoserine synthesis catalyzed by O-acetylhomoserine sulfhydrylase in microorganisms (1977), J. Bacteriol., 130, 62-73.
Organisms: Corynebacterium acetophilum, Corynebacterium acetophilum A51
Natural substrates and products: O-acetyl-L-homoserine + H2S -> L-homocysteine + acetic acid [Corynebacterium acetophilum]
Substrates and products: O-acetyl-L-serine, L-homoserine, O-succinyl-L-homoserine and O-acetyl-L-threonine are no substrates [Corynebacterium acetophilum, Corynebacterium acetophilum A51]; O-acetyl-L-homoserine + ethanol -> O-ethyl-homoserine + acetic acid [Corynebacterium acetophilum, Corynebacterium acetophilum A51]; O-acetyl-L-homoserine + methanol -> O-methyl-homoserine + acetic acid [Corynebacterium acetophilum]; O-acetyl-L-homoserine + methyl mercaptan -> L-methionine + acetic acid [Corynebacterium acetophilum, Corynebacterium acetophilum A51]; O-acetyl-L-homoserine + n-butanol -> O-butyl-homoserine + acetic acid [Corynebacterium acetophilum, Corynebacterium acetophilum A51]; O-acetyl-L-homoserine + n-pentanol -> O-pentyl-homoserine + acetic acid [Corynebacterium acetophilum]; O-acetyl-L-homoserine + n-propanol -> O-propyl-homoserine + acetic acid [Corynebacterium acetophilum, Corynebacterium acetophilum A51]; O-acetyl-L-serine + H2S -> L-cysteine + acetic acid [Corynebacterium acetophilum]
Cofactors: pyridoxal 5'-phosphate (tightly bound) [Corynebacterium acetophilum]
Inhibitors (-): butanol [Corynebacterium acetophilum]; hydrazine [Corynebacterium acetophilum]; Hydroxylamine hydrochloride [Corynebacterium acetophilum]; Isopropanol [Corynebacterium acetophilum]; KCN [Corynebacterium acetophilum]; L-homoserine [Corynebacterium acetophilum]; methanol [Corynebacterium acetophilum]; methylmercaptan [Corynebacterium acetophilum]; n-Propanol [Corynebacterium acetophilum]; Na2S [Corynebacterium acetophilum]; O-acetyl-L-serine [Corynebacterium acetophilum]; O-acetyl-L-threonine [Corynebacterium acetophilum]; O-ethylhomoserine [Corynebacterium acetophilum]; O-succinyl-DL-homoserine [Corynebacterium acetophilum]; p-chloromercuribenzoate [Corynebacterium acetophilum]; phenylhydrazine [Corynebacterium acetophilum]
KM: 1.1 mM for O-acetyl-L-homoserine (O-alkylhomoserine synthesis) [Corynebacterium acetophilum]; 2.4 mM for H2S [Corynebacterium acetophilum]; 13 mM for O-acetyl-L-homoserine (O-acetylhomoserine sulfhydrylation) [Corynebacterium acetophilum]; 40 mM for ethanol [Corynebacterium acetophilum]
Specific activity: 0.108 µmol/min/mg (O-alkylhomoserine synthesizing activity) [Corynebacterium acetophilum]; 16.7 µmol/min/mg (O-acetylhomoserine sulfhydrylase activity) [Corynebacterium acetophilum]
Subunits: dimer (2 * 110000, SDS-PAGE) [Corynebacterium acetophilum]
Molecular weight: 110000 Da (2 * 110000, SDS-PAGE) [Corynebacterium acetophilum]; 220000 Da (gel filtration) [Corynebacterium acetophilum]
pH optimum: 8.5 [Corynebacterium acetophilum]
Temperature optimum: 42-45 °C [Corynebacterium acetophilum]
Stability: not stable even in presence of a cofactor [Corynebacterium acetophilum]

Ozaki, H.; Shiio, I. Methionine biosynthesis in Brevibacterium flavum: Properties and essential role of O-acetylhomoserine sulfhydrylase (1982), J. Biochem., 91, 1163-1171.
Organisms: [Brevibacterium] flavum
Natural substrates and products: O-acetyl-L-homoserine + H2S -> L-homocysteine + acetic acid; O-acetyl-L-homoserine + methanethiol -> L-methionine + acetate (methionine biosynthetic pathway)
Substrates and products: shows with O-acetylserine 1% of the activity with O-acetylhomoserine, no activity with O-succinyl-L-homoserine, homoserine or serine
Cofactors: pyridoxal 5'-phosphate
Activators (+): DL-cystathionine (10 mM addition, AHS activity 105%); pyridoxal 5'-phosphate
Inhibitors (-): L-homoserine; L-methionine; L-serine, glycine, cystathione and S-adenosyl-L-methionine are no inhibitors; O-acetyl-L-serine
KM: 0.083 mM for H2S; 2 mM for O-acetyl-L-homoserine
Specific activity: 0.00472 µmol/min/mg
Molecular weight: 360000 Da (gel filtration)
pH optimum: 8.7

Yamagata, S. O-Acetylhomoserine sulfhydrylase of the fission yeast Schizosaccharomyces pombe: Partial purification, characterization, and its probable role in homocysteine biosynthesis (1984), J. Biochem., 96, 1511-1523.
Organisms: Schizosaccharomyces pombe
Natural substrates and products: O-acetyl-L-homoserine + H2S -> L-homocysteine + acetic acid
Substrates and products: L-homoserine + H2S -> homocysteine + ?; does not synthesize cystathionine from O-acetyl-L-homoserine and L-cysteine, cannot utilize cysteine as co-substrate in place of H2S, O-acetyl-L-serine, O-acetyl-L-tyrosine, O-acetyl-L-threonine, O-phospho-DL-threonine, O-phospho-L-serine, L-serine-O-sulfate and O-acetyl-L-hydroxyproline are no substrates; O-acetyl-L-serine + H2S -> L-cysteine + acetic acid; O-succinyl-L-homoserine + H2S -> homocysteine + ?
Cofactors: pyridoxal 5'-phosphate
Activators (+): pyridoxal 5'-phosphate
Inhibitors (-): DL-Ethionine; Hydroxylamine hydrochloride; KCN; L-methionine (competitive inhibition); L-Penicillamine; p-chloromercuribenzoic acid, 5,5'-dithio-bis(2-nitrobenzoic acid) and monoiodoacetic acid have no inhibitory effect; O-acetyl-L-serine; O-phospho-L-serine; phenylhydrazine; S-adenosyl-L-homocysteine; S-adenosyl-L-methionine; Semicarbazide
Ki: 2.6 mM for L-methionine
KM: 0.053 mM for H2S; 10.4 mM for L-homoserine; 11.1 mM for O-succinyl-L-homoserine; 12.5 mM for O-acetyl-L-homoserine
Molecular weight: 170000 Da (sucrose density gradient ultracentrifugation); 186000 Da (gel filtration)
pH optimum: 8
pH stability: 7 (optimal pH for stability)
Thermal stability: 30 °C (more stable at 30°C than at 0°C)
Stability: very unstable, can be stabilized by addition of 25% sucrose or glycerol
Storage: -20°C, can be stored without loss of catalytic activity

Chocat, P.; Esaki, N.; Tanaka, H.; Soda, K. Synthesis of selenocystine and selenohomocystine with O-acetylhomoserine sulfhydrylase (1985), Agric. Biol. Chem., 49, 1143-1150.
Organisms: Saccharomyces cerevisiae
Natural substrates and products: O-acetyl-L-homoserine + S2- -> L-homocysteine + acetic acid (physiological substrate NaHS); O-acetyl-L-serine + S2- -> L-cysteine + acetic acid (physiological substrate NaHS)
Substrates and products: L-serine-O-sulfate + Na2Se -> ?; L-serine-O-sulfate + NaHSe -> ?; L-serine-O-sulfate + Se2- -> L-selenocystine + ?; O-acetyl-L-homoserine + H2S -> L-homocysteine + acetic acid; O-acetyl-L-homoserine + Se2- -> L-selenohomocystine + ?; O-acetyl-L-serine + H2S -> L-cysteine + acetic acid; O-acetyl-L-serine + NaHSe2 -> L-selenocystine + ?; O-acetyl-L-serine + Se2- -> L-selenocystine + ?
Cofactors: pyridoxal 5'-phosphate
Inhibitors (-): Na2Se; NaHS; Se2-
Ki: 22 mM for Se2-; 23 mM for Na2Se; 57 mM for NaHS (O-acetlyhomoserine as substrate); 70 mM for NaHS (L-serine-O-sulfate as substrate)
KM: 0.52 mM for S2-; 0.7 mM for S2-; 1.2 mM for NaHSe (L-serine-O-sulfate as acceptor); 2.5 mM for O-acetyl-L-serine (NaHS as donor); 4 mM for L-serine-O-sulfate (NaHS or Na2Se as donor); 4.1 mM for O-acetyl-L-homoserine (NaHS as donor); 5 mM for O-acetyl-L-serine (Na2Se as donor); 5.25 mM for O-acetyl-L-homoserine (Na2Se as donor); 8.9 mM for Se2-; 10 mM for Na2Se (L-serine-O-sulfate as acceptor)
pH optimum: 8 (optimum for gamma-replacement reaction of O-acetylhomoserine with Na2Se)
Purification: partial

Yamagata, S.; Paszewski, A.; Lewandowska, I. Purification and properties of O-acetyl-L-homoserine O-sulfhydrylase from Aspergillus nidulans (1990), J. Gen. Appl. Microbiol., 36, 137-141.
Organisms: Aspergillus nidulans, Aspergillus nidulans sG8
Natural substrates and products: O-acetyl-L-homoserine + H2S -> L-homocysteine + acetic acid [Aspergillus nidulans, Aspergillus nidulans sG8]
Substrates and products: O-acetyl-L-serine + H2S -> L-cysteine + acetic acid [Aspergillus nidulans, Aspergillus nidulans sG8]
Cofactors: pyridoxal 5'-phosphate [Aspergillus nidulans]
Inhibitors (-): DL-C-propagylglycine (only 25% inhibition) [Aspergillus nidulans]; L-methionine (only 20% inhibition) [Aspergillus nidulans]; no sulfhydryl reagents inhibits the enzyme, S-adenosylmethionine is no inhibitor [Aspergillus nidulans]
Specific activity: 8.96 µmol/min/mg [Aspergillus nidulans]
Source tissue: mycelium [Aspergillus nidulans]
Subunits: hexamer (6 * 43000, SDS-PAGE) [Aspergillus nidulans]
Molecular weight: 43000 Da (6 * 43000, SDS-PAGE) [Aspergillus nidulans]; 250000-260000 Da (gel filtration) [Aspergillus nidulans]
pH optimum: 7.5 (O-acetyl-L-serine as substrate) [Aspergillus nidulans]; 8 (O-acetyl-L-homoserine as substrate) [Aspergillus nidulans]
Thermal stability: 60 °C (stable at) [Aspergillus nidulans]
Stability: existence of glycerol in the purification buffer keeps the enzyme very stable, sensitive to salts such as (NH4)2SO4 and NaCl in absence of glycerol [Aspergillus nidulans]
Storage: -20°C, stable for at least 6 months [Aspergillus nidulans]

Brzywczy, J.; Yamagata, S.; Paszewski, A. Comparative studies on O-acetylhomoserine sulfhydrylase: physiological role and characterization of the Aspergillus nidulans enzyme (1993), Acta Biochim. Pol., 40, 421-427.
Organisms: Aspergillus nidulans, Aspergillus nidulans sG8
Substrates and products: O-acetyl-L-homoserine + 2-mercaptoethanol -> ? [Aspergillus nidulans, Aspergillus nidulans sG8]; O-acetyl-L-homoserine + methylselenide -> seleno-L-methionine + acetic acid [Aspergillus nidulans, Aspergillus nidulans sG8]; O-acetyl-L-homoserine + thioglycerol -> ? [Aspergillus nidulans, Aspergillus nidulans sG8]; O-acetyl-L-homoserine + thioglycolic acid -> ? [Aspergillus nidulans, Aspergillus nidulans sG8]; O-acetyl-L-serine + H2S -> L-cysteine + acetic acid [Aspergillus nidulans, Aspergillus nidulans sG8]
Inhibitors (-): Hydroxylamine hydrochloride [Aspergillus nidulans]; phenylhydrazine [Aspergillus nidulans]
Specific activity: 4.4 µmol/min/mg [Aspergillus nidulans]
Source tissue: mycelium [Aspergillus nidulans]
Subunits: hexamer (6 * 43000, SDS-PAGE) [Aspergillus nidulans]
Molecular weight: 43000 Da (6 * 43000, SDS-PAGE) [Aspergillus nidulans]; 250000-260000 Da (gel filtration) [Aspergillus nidulans]; 267000 Da (gel filtration) [Aspergillus nidulans]
Storage: -20°C, stable for at least 1 week, stable for at least 6 weeks if stabilized by addition of 20% glycerol [Aspergillus nidulans]

Yamagata, S.; Isaji, M.; Nakamura, K.; Fujisaki, S.; Doi, K.; Bawden, S.; D'Andrea, R. Overexpression of the Saccharomyces cerevisiae MET17/MET25 gene in Escherichia coli and comparative characterization of the product with O-acetylserine-O-acetylhomoserine sulfhydrylase of the yeast (1994), Appl. Microbiol. Biotechnol., 42, 92-99.
Organisms: Saccharomyces cerevisiae
Inhibitors (-): Hydroxylamine hydrochloride; L-Penicillamine; phenylhydrazine; Semicarbazide
KM: 8.7 mM for O-acetyl-L-homoserine (wild-type enzyme); 9 mM for O-acetyl-L-homoserine (recombinant enzyme)
Stability: sensitive to trypsin digestion
Cloning: MET17/MET25 gene cloned and overexpressed in Escherichia coli
Purification: wild-type and recombinant enzyme

Shimizu, H.; Yamagata, S.; Masui, R.; Inoue,Y.; Shibata, T.; Yokoyama, S.; Kuramitsu, S.; Iwama, T. Cloning and overexpression of the oah1 gene encoding O-acetyl-L-homoserine sulfhydrylase of Thermus thermophilus HB8 and characterization of the gene product (2001), Biochim. Biophys. Acta, 1549, 61-72.
Organisms: Thermus thermophilus, Thermus thermophilus HB8 / ATCC 27634 / DSM 579
Substrates and products: L-homoserine + H2S -> homocysteine + ? [Thermus thermophilus, Thermus thermophilus HB8 / ATCC 27634 / DSM 579]; low cystathione beta-lyase reaction, relative activity 0.12%, no cystathione gamma-lyase reaction [Thermus thermophilus, Thermus thermophilus HB8 / ATCC 27634 / DSM 579]; O-acetyl-L-serine + H2S -> L-cysteine + acetic acid [Thermus thermophilus, Thermus thermophilus HB8 / ATCC 27634 / DSM 579]; O-phospho-L-serine + H2S -> ? [Thermus thermophilus, Thermus thermophilus HB8 / ATCC 27634 / DSM 579]; O-succinyl-L-homoserine + H2S -> homocysteine + ? [Thermus thermophilus, Thermus thermophilus HB8 / ATCC 27634 / DSM 579]
Cofactors: pyridoxal 5'-phosphate [Thermus thermophilus]
Inhibitors (-): DL-C-propagylglycine [Thermus thermophilus]; Hydroxylamine hydrochloride [Thermus thermophilus]; L-methionine [Thermus thermophilus]; phenylhydrazine [Thermus thermophilus]; Semicarbazide [Thermus thermophilus]
KM: 1.3 mM for H2S [Thermus thermophilus]
Specific activity: 0.06 µmol/min/mg (cysthathione beta-lyase reaction) [Thermus thermophilus]; 0.58 µmol/min/mg (L-homoserine as substrate) [Thermus thermophilus]; 0.72 µmol/min/mg (O-succinyl-L-homoserine as substrate) [Thermus thermophilus]; 1.33 µmol/min/mg (L-serine as substrate) [Thermus thermophilus]; 1.57 µmol/min/mg (O-phospho-L-serine as substrate) [Thermus thermophilus]; 2.12 µmol/min/mg (O-acetyl-L-serine as substrate) [Thermus thermophilus]; 40.7 µmol/min/mg (recombinant enzyme) [Thermus thermophilus]; 49.82 µmol/min/mg (O-acetyl-L-homoserine as substrate) [Thermus thermophilus]
Subunits: tetramer (4 * 47000, SDS-PAGE) [Thermus thermophilus]; tetramer (4 * 46059, calculated from amino acid sequence) [Thermus thermophilus]; tetramer (4 * 46000, calculated from OAH1 sequence) [Thermus thermophilus]
Molecular weight: 46000 Da (4 * 46000, calculated from OAH1 sequence) [Thermus thermophilus]; 46059 Da (4 * 46059, calculated from amino acid sequence) [Thermus thermophilus]; 47000 Da (4 * 47000, SDS-PAGE) [Thermus thermophilus]; 163000 Da (gel filtration) [Thermus thermophilus]
pH optimum: 7.8 [Thermus thermophilus]
pH range: 4-12 (50% maximum activity at pH 6.3 and pH 9.3) [Thermus thermophilus]
Temperature optimum: 70 °C [Thermus thermophilus]
Temperature range: 60-85 °C [Thermus thermophilus]
Thermal stability: 90 °C (very stable at high temperatures, 90% activity at 90°C for 60 min at pH 7.8) [Thermus thermophilus]
Cloning: oah1 gene cloned, sequenced and overexpressed in Escherichia coli BL21(DE3) [Thermus thermophilus]
Purification: recombinant enzyme [Thermus thermophilus]

Lambert, B.D.; Titgemeyer, E.C.; Stokka, G.L.; DeBey, B.M.; Loest, C.A. Methionine supply to growing steers affects hepatic activities of methionine synthase and betaine-homocysteine methyltransferase, but not cystathionine synthase (2002), J. Nutr., 132, 2004-2009.
Organisms: Bos taurus
Source tissue: cardiac muscle; kidney; large intestine; liver; lung; pancreas; rumen; skeletal muscle; skin; small intestine; spleen

Hacham, Y.; Gophna, U.; Amir, R. In vivo analysis of various substrates utilized by cystathionine gamma-synthase and O-acetylhomoserine sulfhydrylase in methionine biosynthesis (2003), Mol. Biol. Evol., 20, 1513-1520.
Organisms: Leptospira meyeri, Saccharomyces cerevisiae
Natural substrates and products: O-acetyl-L-homoserine + H2S -> L-homocysteine + acetic acid [Saccharomyces cerevisiae]; O-acetyl-L-homoserine + H2S -> L-homocysteine + acetic acid (direct sulfhydrylation pathway, methionine biosynthesis) [Leptospira meyeri]
Substrates and products: O-acetyl-L-homoserine + H2S -> L-homocysteine + acetic acid [Leptospira meyeri]; O-acetyl-L-serine + H2S -> L-cysteine + acetic acid [Leptospira meyeri]
Cloning: MetY gene can complement the metB mutant of Escherichia coli [Leptospira meyeri]

Iwama, T.; Hosokawa, H.; Lin, W.; Shimizu, H.; Kawai, K.; Yamagata, S. Comparative characterization of the oah2 gene homologous to the oah1 of Thermus thermophilus HB8 (2004), Biosci. Biotechnol. Biochem., 68, 1357-1361.
Organisms: Thermus thermophilus, Thermus thermophilus HB8 / ATCC 27634 / DSM 579
Substrates and products: L-homoserine + H2S -> L-homocysteine + H2O (lesser activity) [Thermus thermophilus, Thermus thermophilus HB8 / ATCC 27634 / DSM 579]; L-serine + H2S -> L-cysteine + H2O (lesser activity) [Thermus thermophilus, Thermus thermophilus HB8 / ATCC 27634 / DSM 579]; o-acetyl-L-homoserine + H2S -> L-homocysteine + acetate [Thermus thermophilus, Thermus thermophilus HB8 / ATCC 27634 / DSM 579]; O-acetyl-L-serine -> L-cysteine + acetate (lesser activity) [Thermus thermophilus, Thermus thermophilus HB8 / ATCC 27634 / DSM 579]; O-phosphoryl-L-serine + H2S -> L-cysteine + H2O (lesser activity) [Thermus thermophilus]; O-succinyl-L-homoserine + H2S -> L-homocysteine + succinate (lesser activity) [Thermus thermophilus, Thermus thermophilus HB8 / ATCC 27634 / DSM 579]
Inhibitors (-): DL-propargylglycine (89% inhibition at 1 mM) [Thermus thermophilus]; hydroxylamine (95% inhibition at 1 mM, 76% at 0.1 mM) [Thermus thermophilus]; L-methionine (68% inhibition at 1 mM) [Thermus thermophilus]; phenylhydrazine (95% inhibition at 10 mM, 12% at 1 mM) [Thermus thermophilus]; Semicarbazide (76% inhibition at 10 mM, 12% at 1 mM) [Thermus thermophilus]
KM: 2 mM for O-acetyl-L-homoserine (at a fixed sulfide concentration of 1 mM) [Thermus thermophilus]
Specific activity: 3.17 µmol/min/mg (crude extract) [Thermus thermophilus]; 14.3 µmol/min/mg (after heat treatment at 65°C) [Thermus thermophilus]; 36 µmol/min/mg (Q Sepharose pool) [Thermus thermophilus]; 67.7 µmol/min/mg (phenyl Sepharose pool) [Thermus thermophilus]
Subunits: monomer (1 * 44000, SDS-PAGE) [Thermus thermophilus]; tetramer (4 * 44000, SDS-PAGE, gel filtration) [Thermus thermophilus]
Molecular weight: 44000 Da (SDS-PAGE) [Thermus thermophilus]; 44160 Da (calculated from amino acid sequence) [Thermus thermophilus]; 190000 Da (gel filtration) [Thermus thermophilus]
pH optimum: 7.5 [Thermus thermophilus]
pH range: 6.3-8.8 (less than 50% activity above and below) [Thermus thermophilus]
Temperature optimum: 70 °C [Thermus thermophilus]
pH stability: 7-12 [Thermus thermophilus]
Thermal stability: 90 °C (80% activity remaining at 90°C for 60 min) [Thermus thermophilus]
Cloning: overexpression in Escherichia coli [Thermus thermophilus]

Qin, X.; Martin, S.A. Cloning of the O-acetylhomoserine sulfhydrylase gene from the ruminal bacterium selenomonas ruminantium HD4 (2004), CURR. MICROBIOL., 48, 305-311.
Organisms: Selenomonas ruminantium, Selenomonas ruminantium HD4
Natural substrates and products: o-acetyl-L-homoserine + H2S -> L-homocysteine + acetate [Selenomonas ruminantium, Selenomonas ruminantium HD4]
Molecular weight: 34670 Da (calculated from amino acid sequence) [Selenomonas ruminantium]
pI: 7.02 (calculated from amino acid sequence) [Selenomonas ruminantium]
Cloning: expression in Escherichia coli [Selenomonas ruminantium]

Omura, H.; Ikemoto, M.; Kobayashi, M.; Shimizu, S.; Yoshida, T.; Nagasawa, T. Purification, characterization and gene cloning of thermostable o-acetyl-L-homoserine sulfhydrylase forming gamma-cyano-alpha-aminobutyric acid (2003), J. BIOSCI. BIOENG., 96, 53-58.
Organisms: Geobacillus stearothermophilus, Geobacillus stearothermophilus CN3
Natural substrates and products: o-acetyl-L-homoserine + CN- -> gamma-cyano-alpha-aminobutyric acid + acetate (glutamine and glutamic acid synthesis pathway) [Geobacillus stearothermophilus, Geobacillus stearothermophilus CN3]
Substrates and products: L-cysteine + KCN -> ? (inactive) [Geobacillus stearothermophilus, Geobacillus stearothermophilus CN3]; L-glutamic acid + KCN -> ? (inactive) [Geobacillus stearothermophilus, Geobacillus stearothermophilus CN3]; L-glutamine + KCN -> ? (inactive) [Geobacillus stearothermophilus, Geobacillus stearothermophilus CN3]; L-homocysteine + KCN -> gamma-cyano-alpha-aminobutyric acid + H2S [Geobacillus stearothermophilus, Geobacillus stearothermophilus CN3]; L-homoserine + KCN -> ? (inactive) [Geobacillus stearothermophilus]; L-serine + KCN -> ? (inactive) [Geobacillus stearothermophilus]; o-acetyl-L-homoserine + KCN -> gamma-cyano-alpha-aminobutyric acid + acetate [Geobacillus stearothermophilus]; o-acetyl-L-serine + KCN -> ? (inactive) [Geobacillus stearothermophilus]; o-phospho-L-serine + KCN -> ? (inactive) [Geobacillus stearothermophilus]; o-succinyl-L-homoserine + KCN -> ? (inactive) [Geobacillus stearothermophilus]
Metals and ions: CN- [Geobacillus stearothermophilus]; cyanide ions can be replaced as cosubstrates by hydrogen sulfide, methylmercaptan, ethylmercaptan and phenylmercaptan [Geobacillus stearothermophilus]
KM: 1.87 mM for O-acetyl-L-homoserine (at 45°C, pH 7.5) [Geobacillus stearothermophilus]; 4.17 mM for L-homocysteine (at 45°C, pH 7.5) [Geobacillus stearothermophilus]
Specific activity: 0.0272 µmol/min/mg (cell-free extract) [Geobacillus stearothermophilus]; 0.0479 µmol/min/mg (after heat treatment) [Geobacillus stearothermophilus]; 0.37 µmol/min/mg (after DEAE-cellufine A-500m treatment) [Geobacillus stearothermophilus]; 14.5 µmol/min/mg (after Phenyl-Toyopearl 650M treatment) [Geobacillus stearothermophilus]; 17.2 µmol/min/mg (after sephacryl S-200 HR treatment) [Geobacillus stearothermophilus]; 29.9 µmol/min/mg (recombinant enzyme purified from Escherichia coli) [Geobacillus stearothermophilus]
Subunits: monomer (1 * 43000, SDS-PAGE) [Geobacillus stearothermophilus]; tetramer (4 * 43000, gel filtration, SDS-PAGE) [Geobacillus stearothermophilus]
Molecular weight: 43000 Da (SDS-PAGE) [Geobacillus stearothermophilus]; 46850 Da (calculated from amino acid sequence) [Geobacillus stearothermophilus]; 180000 Da (gel filtration) [Geobacillus stearothermophilus]
pH optimum: 8 (using Tris-HCl buffer) [Geobacillus stearothermophilus]
Temperature optimum: 60 °C [Geobacillus stearothermophilus]
pH stability: 6-10.5 (stable on incubation at 60°C for 30 min) [Geobacillus stearothermophilus]
Thermal stability: no loss of activity after incubation at temperatures up to 60°C for 30 min at pH 7.5 [Geobacillus stearothermophilus]
Cloning: expression in Escherichia coli [Geobacillus stearothermophilus]

Enzyme: EC 2.5.1.49: O-acetylhomoserine aminocarboxypropyltransferase.
Class: Transferases > Transferring alkyl or aryl groups, other than methyl groups > Transferring alkyl or aryl groups, other than methyl groups (only sub-subclass identified to date)
Synonyms: AHS, EC 4.2.99.10, gamma-cyano-alpha-aminobutyric acid synthase, Homocysteine synthase, MetC, methionine synthase, MetY, O-acetyl-L-homoserine (thiol)-lyase, O-acetyl-L-homoserine acetate-lyase (adding methanethiol), O-acetyl-L-homoserine sulfhydrolase, o-acetyl-L-homoserine sulfhydrylase, O-acetylhomoserine sulfhydrolase, O-acetylhomoserine sulfhydrylase, OAH, OAH SHase, OAH SHLase, OAH sulfhydrylase, OAH-OAS sulfhydrylase, oah2 gene product, OAHS, OAS-OAH sulfhydrylase
BRENDA pathways: cysteine metabolism
KEGG pathways: Biosynthesis of secondary metabolites; Cysteine and methionine metabolism; Glycine, serine and threonine metabolism; Microbial metabolism in diverse environments; Sulfur metabolism
MetaCyc pathways: L-cysteine biosynthesis I; L-homocysteine biosynthesis; S-methyl-5-thio-alpha-D-ribose 1-phosphate degradation II; S-methyl-5-thio-alpha-D-ribose 1-phosphate degradation III; hydrogen sulfide biosynthesis II (mammalian); taurine biosynthesis III
Morinaga 1983, Protein: FM518 [Pseudomonas sp., Pseudomonas sp. FM518]
Morinaga 1983, Names used: OAH [Pseudomonas sp.]
Yamagata 1974, Protein: baker's yeast
Yamagata 1974, Names used: OAH
Yamagata 1976a, Protein: baker's yeast
Yamagata 1976a, Names used: OAH; OAS-OAH sulfhydrylase
Yamagata 1976b, Protein: baker's yeast
Yamagata 1980, Protein: mutant strain No. 17
Yamagata 1980, Names used: OAS-OAH sulfhydrylase
Smith 1969, Protein: wild-type, strain me-2 and me-7, methionineless mutants
Kerr 1971b, Protein: wild-type, strain EM 5297
Yamagata 1971, Protein: baker's yeast
Yamagata 1975, Names used: OAS-OAH sulfhydrylase
Ozaki 1982, Protein: No. 2247, ATCC 14067
Ozaki 1982, Names used: AHS
Yamagata 1984, Protein: fission yeast, IFO-0363
Yamagata 1984, Names used: Homocysteine synthase; OAH sulfhydrylase
Chocat 1985, Protein: baker's yeast
Yamagata 1990, Protein: and strains pabaA2, YA1 [Aspergillus nidulans, Aspergillus nidulans sG8]
Brzywczy 1993, Protein: and strains pabaA2, YA1 [Aspergillus nidulans, Aspergillus nidulans sG8]
Brzywczy 1993, Names used: OAH SHLase [Aspergillus nidulans]
Shimizu 2001, Protein: oah1 (Q93I77) (oah1 (Q93I77): DDBJ: AB049221, EMBL:AB049221; oah1 (Q93I77): nucleotide sequence accession no.; oah1 (Q93I77): HB8, HB27) [Thermus thermophilus]; oah1 (Q93I77) (DDBJ: AB049221, EMBL:AB049221) [Thermus thermophilus HB8 / ATCC 27634 / DSM 579]
Lambert 2002, Protein: cattle, Holstein steer
Hacham 2003, Protein: metY (P94890) (MetY protein sequence) [Leptospira meyeri]; MET17 (P06106) (Met17 protein sequence) [Saccharomyces cerevisiae]
Hacham 2003, Names used: OAHS [Leptospira meyeri]
Iwama 2004, Protein: oah2 (Q76K51) [Thermus thermophilus, Thermus thermophilus HB8 / ATCC 27634 / DSM 579]
Iwama 2004, Names used: EC 4.2.99.10 (formerly) [Thermus thermophilus]; o-acetyl-L-homoserine sulfhydrylase [Thermus thermophilus]; OAH SHase [Thermus thermophilus]; oah2 gene product [Thermus thermophilus]
Qin 2004, Names used: EC 4.2.99.10 (formerly) [Selenomonas ruminantium]; O-acetylhomoserine sulfhydrylase [Selenomonas ruminantium]; OAHS [Selenomonas ruminantium]
Omura 2003, Protein: isolated from a hot spring in Japan [Geobacillus stearothermophilus, Geobacillus stearothermophilus CN3]
Omura 2003, Names used: gamma-cyano-alpha-aminobutyric acid synthase [Geobacillus stearothermophilus]; o-acetyl-L-homoserine sulfhydrylase [Geobacillus stearothermophilus]